Regulator: SPCS3
Type: protein
Organism: Homo sapiens
Identifier: P61009
Protein name: Signal peptidase complex subunit 3

Targets:
- SPCS3 is a component of Signal peptidase complex, SEC11A variant (complex). PMID 34388369
- SPCS3 is a component of Signal peptidase complex, SEC11C variant (complex). PMID 34388369